MNXR133646: (S)-2-hydroxy-acid oxidase

Reaction: (S)-2-hydroxy-4-methylpentanoic acid + O2 = H(+) + 4-methyl-2-oxopentanoate + H2O2
Mass and charge balanced.
EC numbers: 1.1.3.15 ((S)-2-hydroxy-acid oxidase)

The same reaction in each source database:
- SABIO-RK 8042: O2 + L-2-Hydroxyisocaproate = H2O2 + 4-Methyl-2-oxopentanoate
